Regulog: EbgR - Vibrionales
Species: Vibrionales
Database: RegPrecise 3
Biological process: Galactosides utilization
Effector: Beta-galactosides
Regulator family: LacI
Regulator type: Transcription factor
Regulation mode: repressor
Genomes: Vibrio vulnificus CMCP6 (6 genes); Vibrio parahaemolyticus RIMD 2210633 (3 genes); Photobacterium profundum SS9 (4 genes); Vibrio fischeri ES114 (6 genes); Vibrio angustum S14 (4 genes); Vibrio shilonii AK1 (4 genes); Vibrio harveyi ATCC BAA-1116 (1 genes)
Most common sites: AACGTTTTCACTAATTTATTT, ATTTATTTTAGTAAAACTTTT, TCGATTTTTACTAAAAAAACG, ATTCTATTTAGTAAAAGTTTT, AAAAGTTTTACTAATATATTT, CTCGATTTTACTAAAAGTTTG

Regulated gene orthologs, most conserved first:
- ebgR (Evolved beta-D-galactosidase transcriptional repressor, LacI family): 7 of 7 genomes (VV1_1769, VP2402, PBPRA2083, VF_A0348, VAS14_15119, VSAK1_18699, VIBHAR_03334)
- ebgA (Evolved beta-D-galactosidase, alpha subunit): 6 of 7 genomes (VV1_1767, VP2403, PBPRA2084, VF_A0347, VAS14_15114, VSAK1_18704)
- ebgC (Evolved beta-D-galactosidase, beta subunit): 6 of 7 genomes (VV1_1766, VP2404, PBPRA2085, VF_A0346, VAS14_15109, VSAK1_18709)
- ygjI (predicted beta-galactoside transporter, AAP family): 5 of 7 genomes (VV1_1765, PBPRA2086, VF_A0345, VAS14_15104, VSAK1_18714)
- SSF48208 (putative glucosyl hydrolase precursor): 2 of 7 genomes (VV1_1763, VF_A0338)
